EC 2.5.1.4: adenosylmethionine cyclotransferase (BRENDA)
Reaction: S-adenosyl-L-methionine = S-methyl-5'-thioadenosine + 2-aminobutan-4-olide
Class: Transferases > Transferring alkyl or aryl groups, other than methyl groups > Transferring alkyl or aryl groups, other than methyl groups (only sub-subclass identified to date)
Synonyms: adenosylmethioninase, cyclotransferase, adenosylmethionine

Mudd, S.H. Enzymatic cleavage of S-adenosylmethionine (1959), J. Biol. Chem., 234, 87-92.
Organisms: Saccharomyces cerevisiae
Natural substrates and products: S-adenosyl-L-methionine => 5'-methylthioadenosine + alpha-amino-gamma-butyrolactone
Substrates and products: S-adenosyl-L-methionine => 5'-methylthioadenosine + 2-aminobutan-4-olide; S-adenosylethionine -> ?
Cofactors: no cofactor is required
Inhibitors (-): 5'-O-Methyladenosine (weak inhibition); adenine (weak inhibition); adenosine (weak inhibition); Allo-S-Adenosyl-L-methionine (4 mM inhibits more than 50%); dimethyladenosylsulfonium (weak inhibition); ethylthioadenosine (4 mM inhibits more than 50%); L-methionine (weak inhibition); methionine methylsulfonium (weak inhibition); methylthioadenosine (4 mM inhibits more than 50%); Methylthioinosine (weak inhibition); S-adenosyl-L-ethionine (4 mM inhibits more than 50%); S-adenosyl-L-homocysteine (4 mM inhibits 25-50%); S-Ribosylmethionine (weak inhibition)
Purification: partial purification by a method that includes precipitation with acetone, differential heat inactivation and precipitation by ammonium sulfate

Mudd, S.H. The mechanism of the enzymatic cleavage of S-adenosylmethionine to alpha-amino-gamma-butyrolactone (1959), J. Biol. Chem., 234, 1784-1786.
Organisms: Saccharomyces cerevisiae
Reaction and mechanism: S-adenosyl-L-methionine = S-methyl-5'-thioadenosine + 2-aminobutan-4-olide (mechanism)
Natural substrates and products: S-adenosyl-L-methionine -> 5'-methylthioadenosine + alpha-amino-gamma-butyrolactone
Substrates and products: S-adenosyl-L-methionine -> 5'-methylthioadenosine + 2-aminobutan-4-olide

Gefter, M.L. T3 and UV-T3-induced S-adenosylmethionine cleavage enzyme (Escherichia coli) (1971), Methods Enzymol., 17 B, 406-411.
Organisms: Escherichia coli
Protein: infected with bacteriophage T3 and UV-T3
Substrates and products: S-adenosyl-L-methionine -> 5'-methylthioadenosine + 2-aminobutan-4-olide
Inhibitors (-): Mn2+; no effect: Mg2+, EDTA; S-adenosyl-L-ethionine (racemic mixture, 0.2 mM, 50% inhibition); S-adenosyl-L-homocysteine; S-Ribosylmethionine; SH-binding reagents
KM: 1 mM for S-adenosyl-L-methionine
Specific activity: 3.07 µmol/min/mg (E. coli infected with bacteriophage T3); 28.3 µmol/min/mg (E. coli infected with bacteriophage UV-T3)
pH optimum: 8.5
pH range: 6-9 (about 60% of activity maximum at pH 6 and 9)
Stability: not stable to repeated freezing and thawing
Storage: -10°C, enzyme from E. coli infected with bacteriophage UV-T3 is stable for 2 weeks; 0°C or -10°C, enzyme from E. coli infected with bacteriophage T3 loses all of its activity within 3 days
Purification: method that includes chromatography on DEAE-cellulose

Swiatek, K.R.; Simon, L.N.; Chao, K.L. Nicotinamide methyltransferase and S-adenosylmethionine: 5-methylthioadenosine hydrolase. Control of transfer ribonucleic acid methylation (1973), Biochemistry, 12, 4670-4674.
Organisms: Homo sapiens, Rattus norvegicus, Sus scrofa
Protein: Sprague-Dawley rat [Rattus norvegicus]; pig [Sus scrofa]
Substrates and products: S-adenosyl-L-methionine -> 5'-methylthioadenosine + 2-aminobutan-4-olide [Sus scrofa]
Inhibitors (-): S-adenosyl-L-homocysteine [Sus scrofa]
Ki: 0.05 mM for S-adenosyl-L-homocysteine (competitive inhibitor to S-adenosylmethionine) [Sus scrofa]
KM: 0.05 mM for S-adenosyl-L-methionine [Sus scrofa]
Specific activity: 0.061 µmol/min/mg [Homo sapiens]; 0.099 µmol/min/mg (porcine liver homogenate supernatant) [Sus scrofa]; 0.108 µmol/min/mg (pH 5 preparation) [Sus scrofa]; 0.117 µmol/min/mg (ammonium sulfate-treated, pH 5 enzyme preparation) [Sus scrofa]
Source tissue: KB cell (cells) [Homo sapiens]; liver [Rattus norvegicus, Sus scrofa]

Gazarian, K.G.; Gening, L.V.; Gazarian, T.G. L-Homoserine: a novel excreted metabolic marker of hepatitis B abnormally produced in liver from methionine (2002), Med. Hypotheses, 58, 279-283.
Organisms: Escherichia coli
Protein: infected with bacteriophage T3
Specific activity: synthesized enzyme tested according to the method of Gefter et al.